# Taxa-4(20),11(12)-dien-5alpha,13alpha-diol
KEGG compound C11897

## Properties
  Formula: C20H32O2
  Exact mass: 304.2402
  Mol weight: 304.47

## Reactions
  Taxa-4(20),11(12)-dien-5alpha-ol + [Reduced NADPH---hemoprotein reductase] + Oxygen <=> Taxa-4(20),11(12)-dien-5alpha,13alpha-diol + [Oxidized NADPH---hemoprotein reductase] + H2O (R06308, EC 1.14.14.106)

## Classification
  Lipids > PR  Prenol lipids > PR01 Isoprenoids > PR0104 C20 isoprenoids (diterpenes) > PR010439 Taxane and Abeotaxane diterpenoids

## Cross-references
  CAS: 357436-25-0
  PubChem: 14059
  ChEBI: 30041
  LIPIDMAPS: LMPR0104390005
  NIKKAJI: J2.611.931F
